A biochemical reaction

[Equation]
L-5-Carboxymethylhydantoin + H2O <=> N-Carbamoyl-L-aspartate

[Compounds]
* H2O (C00001, H2O)
* N-Carbamoyl-L-aspartate (C00438, C5H8N2O5)
* L-5-Carboxymethylhydantoin (C03703, C5H6N2O4)

[Substrate-product pairs]
* N-Carbamoyl-L-aspartate / L-5-Carboxymethylhydantoin (RC00680)

This reaction is L-5-carboxymethylhydantoin amidohydrolase.
KEGG reaction R02284

[Enzymes]
* carboxymethylhydantoinase (EC 3.5.2.4)

[Cross-references]
* RHEA: 12031
